Stresses in the metastatic cascade: molecular mechanisms and therapeutic opportunities
Stresses in the metastatic cascade: molecular mechanisms and therapeutic opportunities. Minhong Shen, et al. Genes Dev. 2020 Dec 1;34(23-24):1577-1598. PMC7706714, F3

Stresses at specific metastatic organs and relieving pathways. (A) The blood–brain barrier serves as the first line of defense to prevent brain colonization. However, tumor cells transmigrate the barrier by enhancing adhesion, facilitating angiogenesis, inducing endothelial cell apoptosis, and degrading ECM and tight junctions. Upon colonization, while capable of inducing tumor apoptosis at the beginning, astrocytes are activated by tumors via the STAT3 pathway, and instead promote metastatic outgrowth in the brain. Protease inhibitor Pefabloc and STAT3 inhibitor silibinin may reduce brain metastasis by enforcing blood–brain barrier and deactivating astrocytes, respectively. (B) Endothelial cells formed tight junctions to prevent lung colonizing. Immune populations, such as CD8+ T cells, restrain the tumor survival at the lung. However, tumor cells secrete factors, such as miR-105, to target tight junction proteins and bypass the endothelial barrier. Tumor cells also recruit neutrophils and macrophages to suppress CD8+ T-cell activation and gain prosurvival signaling after lung colonization. (C) Liver sinusoidal endothelial cells (LSECs) release nitric oxide (NO) and IFN-γ to induce tumor cell apoptosis upon interaction. However, tumor cells relieve such apoptotic stress by releasing adhesion molecules, such as ICAM-I, VCAM-I, and E-selectin. During liver colonization, Kupffer cells and NK cells can eliminate tumor cells. However, tumor cells educate Kupffer cells to produce cytokines and growth factors to enhance tumor survival and metastasis. (D) During the development of osteolytic bone metastasis of breast cancer, tumor cells activate osteoclasts through parathyroid hormone-related peptide (PTHrP)-receptor activator of NF-κB ligand (RANKL) or Jagged1/Notch signaling. Tumor cells could also activate osteoblasts via prostate-specific antigen (PSA)–PTHrP signaling, Osx, Runx-2, or TGFβ family members to form osteoblastic lesions. In addition, tumor cells may take advantage of existing niches for normal adult tissue stem cells, such as hematopoietic stem cell (HSC), to gain prosurvival signaling during bone metastasis. Strategies that target RANKL (Denosumab) or block Jagged1/Notch signaling (Jagged1 antibody and γ-secretase inhibitor) could restore bone microenvironmental stress and reduce bone metastasis.

Automatic matches of the figure's words to Homo sapiens gene names (unchecked): STAT3, JAG1, RUNX2, CDH1, CDH2, MMP9, MMP14
